Organism: Homo sapiens
Source: HGNC, mainclass

Members (5):
1. CLN3, SLC29A1, SLC29A2, SLC29A3, SLC29A4

Category: Solute carrier family 29